Model for chaperone contributions to P protein activation
Chaperone activation of the hepadnaviral reverse transcriptase for template RNA binding is established by the Hsp70 and stimulated by the Hsp90 system. Michael Stahl, et al. Nucleic Acids Res. 2007 Sep;35(18):6124-6136. PMC2094093, F8

Model for chaperone contributions to P protein activation. As in the general Hsp70 chaperoning cycle, Hsp40 stimulates the ATPase activity of Hsc70, converting Hsc70ATP into high substrate affinity Hsc70ADP which binds P and produces P*-Hsc70ADP. Spontaneous recycling of P*-bound Hsc70ADP into free Hsc70ATP is rate limiting. Proper concentrations of Bag-1S promote ATP for ADP exchange on Hsc70 and substrate release, enabling faster cycling and faster production of P*, increasing its steady-state concentration. Over-acceleration by excess Bag-1S reduces the time span Hsc70ADP can act on P, reducing P to P* conversion and thus the steady-state P* concentration. Dε RNA may react with either free P* or P*-Hsc70ADP. While the increased release of P* by Bag-1S would favor free P* as binding partner, the simultaneously generated Hsc70ATP becomes available for a new round of P*-Hsc70ADP production. The cyclic nature of this process thus prevents a clear distinction between the two options. Hsp90 (pathway in gray) does not act directly on P but requires prior Hsc70 action; the Hop dependence strongly suggests the P*–Hsc70ADP complex, not free P*, as Hsp90 substrate. Hsp90 increases the steady-state levels of P*, by slowing down decay or promoting production, but does not induce formation of a more active form P** (crossed-out pathway). The exact compositions of the chaperone-containing complexes are not known and may be subject to dynamic changes. Similarly, not each single interaction between Hsc70 and P may be productive in P* generation.
